Reaction: gentisate carboxy-lyase
KEGG reaction R02489

[Equation]
2,5-Dihydroxybenzoate <=> Hydroquinone + CO2

[Compounds]
  CO2 (C00011, CO2)
  Hydroquinone (C00530, C6H6O2)
  2,5-Dihydroxybenzoate (C00628, C7H6O4)

[Substrate-product pairs]
  Hydroquinone / 2,5-Dihydroxybenzoate (RC00390)

[Pathways]
  Tyrosine metabolism (map00350)
  Metabolic pathways (map01100)
  Microbial metabolism in diverse environments (map01120)

[Enzymes]
  gentisate decarboxylase (EC 4.1.1.62)

[Cross-references]
  RHEA: 21315
